Organism: Homo sapiens

Steps (the source gives no order):

Step 1. Active FLT3 binds FYN
Feline McDonough Sarcoma-like tyrosine kinase (FLT3) is a member of the class III tyrosine kinase receptor family. Ligand binding induces conformational changes in the FLT3 receptor, which facilitates its dimerization and autophosphorylation. Subsequently, tyrosine-protein kinase Fyn (FYN) associates with the phosphorylated residues of fully active FLT3 (Y591, Y599 and pY955) through its SH2 domain (Dosil et al. 1993, Chougule et al. 2016). Experiments confirming this event were performed in mouse cells.
Inputs: Fyn [cytosol] + Active FLT3 [plasma membrane]
Outputs: Active FLT3:FYN [plasma membrane]
Where:
  Active FLT3 = complex of 2 Autophosphorylated FLT3, FLT3LG dimer
  Autophosphorylated FLT3: with O4'-phospho-L-tyrosine at 589, O4'-phospho-L-tyrosine at 591, O4'-phospho-L-tyrosine at 599, O4'-phospho-L-tyrosine at 768, O4'-phospho-L-tyrosine at 955, O4'-phospho-L-tyrosine at 969
  FLT3LG dimer = complex of 2 FLT3LG
  Active FLT3:FYN = complex of Fyn, Active FLT3
PMID: 26848862, 7692230
Follows, from another pathway: FLT3LG dimer:FLT3 dimer autophosphorylates

Step 2. Active FLT3 binds to SYK
Spleen-associated tyrosine kinase (SYK) binds to active FLT3 and transactivates it (Puissant et al, 2014).
Inputs: SYK [cytosol] + Active FLT3 [plasma membrane]
Outputs: active FLT3:SYK [plasma membrane]
Where:
  active FLT3:SYK = complex of SYK, Active FLT3
PMID: 24525236
Follows, from another pathway: FLT3LG dimer:FLT3 dimer autophosphorylates

Step 3. Active FLT3 binds to LCK
SRC family of non-receptor tyrosine kinase LCK binds to tyrosine-phosphorylated FLT3. LCK-binding stimulates STAT signaling downstream of FLT3-ITD mutants and promotes cellular proliferation and tumor formation in mouse models (Marhall et al, 2017).
Inputs: LCK [cytosol] + Active FLT3 [plasma membrane]
Outputs: active FLT3:LCK [plasma membrane]
Where:
  active FLT3:LCK = complex of LCK, Active FLT3
PMID: 29062038
Follows, from another pathway: FLT3LG dimer:FLT3 dimer autophosphorylates

Step 4. Active FLT3 binds HCK
Feline McDonough Sarcoma-like tyrosine kinase (FLT3) is a member of the class III tyrosine kinase receptor family. Ligand binding induces conformational changes in the FLT3 receptor, which facilitates its dimerization and autophosphorylation. Tyrosine-protein kinase HCK (HCK) associates with the phosphorylated Y589 and Y591 residues of FLT3. This binding results in further phosphorylation of the FLT3 receptor to make it fully active (Heiss et al. 2006, Mitina et al. 2007). There may be more unknown binding sites for HCK on FLT3.
Inputs: Hck-1 [cytosol] + Active FLT3 [plasma membrane]
Outputs: Active FLT3:HCK [plasma membrane]
Where:
  Active FLT3:HCK = complex of Hck-1, Active FLT3
PMID: 17668209, 16684964
Follows, from another pathway: FLT3LG dimer:FLT3 dimer autophosphorylates

Genes (6): FLT3, FLT3LG, FYN, HCK, LCK, SYK

These steps make up the pathway: FLT3 signaling through SRC family kinases
Reactome R-HSA-9706374

Part of: FLT3 Signaling

Several SRC family kinases (SFKs) have been shown to interact with active FLT3 to modulate downstream signaling. These include FYN, HCK, LCK and SYK (Heiss et al, 2006; Mitina et al, 2007; Chougule et al, 2016; Dosil et al, 1993; Marhall et al, 2017; Puissant et al, 2014; reviewed in Kazi and Ronnstrand, 2019a,b). The role of SFKs downstream of FLT3 is complex and not fully elucidated. Some family members appear to contribute positively to signaling, as assessed by elevated STAT5 signaling, while others may contribute to ubiquitin ligation and downregulation of the receptor through interaction with CBL (Chougule et al, 2016; Heiss et al, 2006; Marhall et al, 2017; reviewed in Kazi and Ronnstrand, 2019a,b).
PMID: 30552988, 17668209, 26848862, 7692230, 31066629, 29062038, 24525236, 16684964